TYMS (Homo sapiens): relations recorded in Comparative Toxicogenomics Database
Pathway Commons computed the links between genes from records about chemicals. Many just mean that two genes share a chemical or a treatment in the cited papers.

TYMS controls expression of ANXA2 [PMID 15152939]; FAS [PMID 15161716]; SAT1 [PMID 15152939].
TYMS has its expression controlled by FGF2 [PMID 37664457]; TP53.
TYMS has its state changed by OGA.
TYMS is affected by (-)-gambogic acid [PMID 19084572]; 14-Deoxy-11,12-didehydroandrographolide [PMID 22101062]; 17beta-estradiol [PMID 11179685, 16474171, 18310284, 19167446]; 2,3,7,8-tetrachlorodibenzodioxine [PMID 11179685, 15667827, 19684285, 21802500]; 2,3-dimethoxynaphthalene-1,4-dione [PMID 17547211, 19031421]; 2-methylcholine [PMID 21179406]; 2-palmitoylglycerol [PMID 37199045]; 3,3'-diindolylmethane [PMID 11179685]; 3-methylcholanthrene [PMID 22100608]; 5-aza-2'-deoxycytidine [PMID 23300844]; 5-fluorouracil [PMID 8060136, 9299594, 12739060, 15109396, 15374632, 15737843 and 19 more]; 5-formyltetrahydrofolic acid [PMID 20501625]; Arsenic Trioxide [PMID 17547211, 20501625, 20530422, 22963400, 24691991, 25335113 and 1 more]; Biflorin [PMID 27079618]; Cinobufagin [PMID 35427566]; Copper [PMID 20971185]; DDT [PMID 25014179]; Delta(9)-tetrahydrocannabinol [PMID 17934890]; Docetaxel [PMID 16557585]; Enterolactone [PMID 19167446]; FR900359 [PMID 37730182]; ICI D1694 [PMID 17339891]; Mercury [PMID 17547211]; N(alpha)-methyl-L-tryptophan [PMID 31054353]; N,N,N',N'-tetrakis(2-pyridylmethyl)ethylenediamine [PMID 12888634].
TYMS is affected by N-benzyloxycarbonyl-L-leucyl-L-leucyl-L-leucinal [PMID 17172411, 21444628, 35427566]; N-methyl-4-phenylpyridinium [PMID 24810058]; PP2 [PMID 18794807]; Pemetrexed [PMID 17339891, 17465208]; Resveratrol [PMID 19167446, 23557933]; Temsirolimus [PMID 19764996]; U0126 [PMID 21444628]; Zinc deficiency [PMID 22171008]; acetylleucyl-leucyl-norleucinal [PMID 21444628]; acrylamide [PMID 32763439]; aflatoxin B1 [PMID 14600272, 15890375, 20106945, 22100608, 23052194, 23630614 and 3 more]; all-trans-retinoic acid [PMID 16249480, 21934132, 33167477]; antimony(0) [PMID 17547211]; antimycin A [PMID 33512557]; atrazine [PMID 22378314]; azathioprine [PMID 22623647]; azoxystrobin [PMID 33512557]; belinostat [PMID 19606018]; benzatropine [PMID 34122009]; benzo[a]pyrene [PMID 20064835, 20106945, 21802500, 22228805, 32234424]; benzo[a]pyrene diol epoxide I [PMID 20382639]; betulinic acid [PMID 30136359]; bicalutamide [PMID 17599054]; bisphenol A [PMID 16474171, 29097150, 29275510, 30903817, 32145629, 37664457]; cadmium atom [PMID 14499349, 17547211].
TYMS is affected by cadmium dichloride [PMID 17547211]; cadmium sulfate [PMID 18654764]; calcitriol [PMID 21592394]; camptothecin [PMID 16568373]; capecitabine [PMID 16438929]; chromium atom [PMID 17547211]; cisplatin [PMID 15737843, 16568373, 21444628, 23300844, 27392435]; cobalt dichloride [PMID 18654764, 19320972, 24386269]; copper(II) sulfate [PMID 19549813]; coumestrol [PMID 19167446]; cycloheximide [PMID 17172411, 35427566]; cyclosporin A [PMID 20106945, 21632981, 25562108, 36100036]; diallyl trisulfide [PMID 34995734]; dipotassium bis[mu-tartrato(4-)]diantimonate(2-) trihydrate [PMID 17547211]; doxifluridine [PMID 18630517]; doxorubicin [PMID 16168113]; enzyme inhibitor [PMID 23301498]; erlotinib hydrochloride [PMID 30136359]; ethyl methanesulfonate [PMID 23649840]; folic acid [PMID 2909728, 17311948, 17320366, 18623116]; gefitinib [PMID 18347146, 30136359]; genistein [PMID 16474171]; geraniol [PMID 15374632]; glycidyl methacrylate [PMID 36641056]; ivermectin [PMID 32959892].
TYMS is affected by lamivudine [PMID 15784690]; lead(II) chloride [PMID 18654764]; lipopolysaccharide [PMID 28070326]; malathion [PMID 16079077]; menadione [PMID 20044591]; methcathinone [PMID 22303338]; methotrexate [PMID 187325, 22484375, 23838799, 23897011]; methyl methanesulfonate [PMID 22100608, 23649840]; mitomycin C [PMID 16568373]; nickel atom [PMID 25583101]; oxaliplatin [PMID 15057142, 25729387]; paclitaxel [PMID 16168113, 16568373, 18630517]; palbociclib [PMID 20948315, 22869556]; paracetamol [PMID 21420995, 22230336]; phenobarbital [PMID 19159669, 23091169]; phenolphthalein [PMID 21696158]; phorbol 13-acetate 12-myristate [PMID 19031421]; phytoestrogen [PMID 18310284]; polychlorobiphenyl [PMID 16474171]; potassium dichromate [PMID 17547211]; progesterone [PMID 18070364, 21795739]; quercetin [PMID 16573383, 21632981]; quinazolines [PMID 2909728]; quizartinib [PMID 34665271]; rotenone [PMID 24810058, 29955902, 33512557].
TYMS is affected by simvastatin [PMID 17428261]; sirolimus [PMID 19764996, 20682991]; sodium arsenite [PMID 29301061, 29361514, 33939924, 34032870]; sunitinib [PMID 31533062]; tanespimycin [PMID 18830594]; temozolomide [PMID 31758290]; testosterone [PMID 21592394]; thapsigargin [PMID 22378314]; titanium dioxide [PMID 23825117]; trichostatin A [PMID 17172411, 19606018]; triclosan [PMID 30510588]; troglitazone [PMID 19140230]; urethane [PMID 28818685]; valproic acid [PMID 28001369]; vorinostat [PMID 17172411, 20072153]; wogonin [PMID 20570612]; zidovudine [PMID 15784690].
TYMS is in a complex with CAPRIN1.